MIPOL1
Type: protein
Organism: Homo sapiens
Identifier: Q8TD10
Protein name: Mirror-image polydactyly gene 1 protein

Targets:
MIPOL1 down-regulates the activity of AKT (protein family) (indirect). PMID 31609475
MIPOL1 down-regulates the activity of RELA (indirect). PMID 31609475
MIPOL1 up-regulates the activity of RHOB by binding. PMID 31609475